# dusB-fis

Organism: Escherichia coli K-12 MG1655
Source: RegulonDB 14.5
Location: 3410280-3411567, forward strand
Promoter sequences: the transcription start is the capital letter

Genes in order:
1. dusB (b3260): tRNA-dihydrouridine synthase B
2. fis (b3261): DNA-binding transcriptional dual regulator Fis

Transcription units:
- dusB, fis, from promoter dusBp (sigma70), start -34 from dusB, sequence ctcagaggattggtcaaagtttggcctttcatctcgtgcaaaaaatgcgtaatatacgccGccttgcagtcacagtatggt; activated by CRP-cyclic-AMP, IHF; repressed by ppGpp, DksA-ppGpp, Fis, CRP-cyclic-AMP; ends at a mapped terminator. Weak evidence, PMID 1459953, 1547773, 14679232, 29559967, 9335285, 11847119.
